Ortholog: transmembrane protein 150
KEGG ortholog K21846
Symbol: TMEM150

[Functional classification]
  KEGG Orthology (KO) > Brite Hierarchies > Protein families: genetic information processing > Membrane trafficking
  Membrane trafficking > Endocytosis > Others > EFR3-PI4KIII alpha complex and associated proteins

[Genes in model organisms]
  Homo sapiens (human): TMEM150A, TMEM150B, TMEM150C
  Mus musculus (house mouse): Tmem150c, Tmem150a, Tmem150b
  Rattus norvegicus (rat): Tmem150a, Tmem150b, Tmem150c
  Danio rerio (zebrafish): tmem150c, tmem150ab, zgc:86738, tmem150b, tmem150aa, zgc:154058, si:dkey-228d14.5

[References]
  Chung J et al. Plasticity of PI4KIIIalpha interactions at the plasma membrane. EMBO Rep 16:312-20 (2015) PMID:25608530
